superpathway of geranylgeranyl pyrophosphate biosynthesis II (via MEP)

Organism: Arabidopsis thaliana
Source: AraCyc PMN 17

Reaction steps:
[trans, trans-farnesyl pyrophosphate biosynthesis]
1. prenyl pyrophosphate + isopentenyl pyrophosphate => geranyl pyrophosphate + pyrophosphate (EC 2.5.1.1; GPPSYN-RXN)
   enzyme: dimethylallyltranstransferase, encoded by FPS1 (AT5G47770); evidence: PMID 8631820, 7858223. Note: The Arabidopsis thaliana gene FPS1 was shown to complement the mutant phenotype of the Saccharomyces cerevisiae mutant strain CC25 which bears a leaky mutation (erg20) preventing the condensation of GPP with IPP to form FPP, resulting in a lethal phenotype [PMID 7858223]. The complementation experiment therefore demonstrates the ability of FPS to catalyze the conversion of GPP into FPP. Moreover, the Arabidopsis gene was also able to complement another S. cerevisiae mutant strain (DD163) where the FPP synthase gene was fully disrupted, showing that the FPS1 catalyzes both IPP condensation steps [PMID 7858223].
   enzyme: Heterodimeric geranylgeranyl pyrophosphate synthase large subunit 2, encoded by GGPS2 (AT2G23800); evidence: PMID 10759500, 9150607. Note: The Arabidopsis thaliana gene GGPS2 when expressed in recombinant E.coli was shown to encode for a protein catalyzing the condensation of farnesyl pyrophosphate (FPP) and isopentenyl pyrophosphate (IPP) to produce geranylgeranyl diphosphate (GGPP) [PMID 9150607]. In the same study, Arabidopsis GGPS2 was expressed in a strain of E.coli containing all the metabolic E. uredovora genes required for the biosynthesis of carotenoids from GGPP. This systems uses a visible screen (yellow color) to determine the expression of a protein with geranylgeranyl pyrophosphate synthase activity such as AtGGPS2 [PMID 9150607]. In planta, the protein was shown to be localized in the endoplasmic reticulum of epidermal cells and leaf guard cells, most likely in its membrane [PMID 10759500].
   enzyme: dimethylallyltranstransferase, encoded by AT4G38460, AT3G14510, AT3G14530
   enzyme: geranylpyrophosphate synthase, encoded by GPPS (AT2G34630); evidence: PMID 11069698. Note: The Arabidopsis thaliana protein encoded by the GPPS gene was expressed in E. coli. Extracts of the bacteria recombinantly expressing the heterologous protein were shown to catalyze the condensation of DMAPP and IPP into GPP [PMID 11069698]. The protein fused to the reporter GFP was shown to localize in the chloroplasts of Arabidopsis leaves. The enzyme was not able to accept any other allylic diphosphate substrates (GPP, FPP, GGPP) for prenyl condensation [PMID 11069698].
   enzyme: Geranylgeranyl pyrophosphate synthase 6, mitochondrial, encoded by GGPS6 (AT1G49530); evidence: PMID 9349257, 10759500. Note: The Arabidopsis thaliana gene GGPS6 when expressed in recombinant E.coli was shown to encode for a protein catalyzing the condensation of farnesyl pyrophosphate (FPP) and isopentenyl pyrophosphate (IPP) to produce geranylgeranyl diphosphate (GGPP) [PMID 9349257]. In the same study, Arabidopsis GGPS6 was expressed in a strain of E.coli containing all the metabolic E. uredovora genes required for the biosynthesis of carotenoids from GGPP. This systems uses a visible screen (yellow color) to determine the expression of a protein with geranylgeranyl pyrophosphate synthase activity such as AtGGPS6 [PMID 9349257]. In planta, the protein was shown to be localized in the mitochondria of hypocotyl epidermal cells [PMID 10759500].
   enzyme: dimethylallyltranstransferase, encoded by FPS2 (AT4G17190); evidence: PMID 8631820
   enzyme: Geranylgeranyl pyrophosphate synthase 3, chloroplastic, encoded by GGPS3 (AT3G14550); evidence: PMID 10759500. Note: The Arabidopsis thaliana gene GGPS3 when expressed in recombinant E.coli was shown to encode for a protein catalyzing the condensation of farnesyl pyrophosphate (FPP) and isopentenyl pyrophosphate (IPP) to produce geranylgeranyl diphosphate (GGPP) [PMID 10759500]. In planta, this geranylgeranyl pyrophosphate synthase was shown to be translocated into pea chloroplasts; a result that was confirmed by the detection of the GFP-fused protein in the chloroplasts of epidermal cells and leaf guard cells, and in the etioplasts of roots [PMID 10759500].
   enzyme: Geranylgeranyl pyrophosphate synthase 10, mitochondrial, encoded by AT3G20160
   enzyme: Geranylgeranyl pyrophosphate synthase 12, chloroplastic, encoded by AT3G32040
   enzyme: Geranylgeranyl pyrophosphate synthase 7, chloroplastic, encoded by AT2G18620
   enzyme: Heterodimeric geranylgeranyl pyrophosphate synthase large subunit 1, chloroplastic, encoded by GGPS1 (AT4G36810); evidence: PMID 10759500, 8016276. Note: The Arabidopsis thaliana gene GGPS1 when expressed in recombinant E.coli was shown to encode for a protein catalyzing the condensation of farnesyl pyrophosphate (FPP) and isopentenyl pyrophosphate (IPP) to produce geranylgeranyl diphosphate (GGPP) [PMID 10759500]. In planta, the protein was shown to be localized in the chloroplasts of epidermal cells and leaf guard cells, and in the etioplasts of roots [PMID 10759500].
   enzyme: Geranylgeranyl pyrophosphate synthase 11, chloroplastic, encoded by AT3G29430
   enzyme: Geranylgeranyl pyrophosphate synthase 4, encoded by GGPS4 (AT2G18640); evidence: PMID 10759500. Note: The Arabidopsis thaliana gene GGPS4 when expressed in recombinant E.coli was shown to encode for a protein catalyzing the condensation of farnesyl pyrophosphate (FPP) and isopentenyl pyrophosphate (IPP) to produce geranylgeranyl diphosphate (GGPP) [PMID 10759500]. In planta, this geranylgeranyl pyrophosphate synthase was shown to be localized in the endoplasmic reticulum of epidermal cells and leaf guard cells, most likely in its membrane [PMID 10759500].
2. geranyl pyrophosphate + isopentenyl pyrophosphate => (2E,6E)-farnesyl pyrophosphate + pyrophosphate (EC 2.5.1.10; FPPSYN-RXN)
   enzyme: geranyltranstransferase, encoded by FPS1 (AT5G47770); evidence: PMID 8631820, 7858223. Note: The Arabidopsis thaliana gene FPS1 was shown to complement the mutant phenotype of the Saccharomyces cerevisiae mutant strain CC25 which bears a leaky mutation (erg20) preventing the condensation of GPP with IPP to form FPP, resulting in a lethal phenotype [PMID 7858223]. The complementation experiment therefore demonstrates the ability of FPS to catalyze the conversion of GPP into FPP. Moreover, the Arabidopsis gene was also able to complement another S. cerevisiae mutant strain (DD163) where the FPP synthase gene was fully disrupted, showing that the FPS1 catalyzes both IPP condensation steps [PMID 7858223].
   enzyme: Solanesyl pyrophosphate synthase 1, encoded by SPS1 (AT1G78510); located in endoplasmic reticulum; evidence: PMID 12437513, 15653808, 15784989. Note: The Arabidopsis thaliana SPS1 gene was shown to encode a protein with polyprenyl diphosphate synthase activity [PMID 12437513, 15653808]. This was assessed both by phenotypical complementation of the Schizosaccharomyces pombe mutant strain Δdps1 and Δdls1 [PMID 15653808] (note that the recombinant protein was a 45-aminoacid mitochondrial targeting signal from Ppt1, which is known to be located in the mitochondria) and the purification and assay of a recombinant form of the protein [PMID 12437513]. In the latter experiment, it was shown that the enzyme can use FPP or GGPP as substrate and catalyzes the formation of a variety of polyprenyl diphosphate products ranging from C25 (geranylgeranyl pyrophosphate) to C45 (all-trans-nonaprenyl diphosphate) (SPP) but the majority is released as SPP especially when GGPP is used as the substrate [PMID 12437513]. Further enzyme characterization demonstrated that GGPP is preferred as a substrate over FPP [PMID 12437513]. Arabidopsis thaliana possesses two isozymes that catalyze the same reaction. SPS2 supplies the precursor of the plastoquinone side-chain, while SPS1 contributes to the biosynthesis of the ubiquinone side-chain [PMID 15784989].
   enzyme: Heterodimeric geranylgeranyl pyrophosphate synthase large subunit 2, encoded by GGPS2 (AT2G23800); evidence: PMID 10759500, 9150607. Note: The Arabidopsis thaliana gene GGPS2 when expressed in recombinant E.coli was shown to encode for a protein catalyzing the condensation of farnesyl pyrophosphate (FPP) and isopentenyl pyrophosphate (IPP) to produce geranylgeranyl diphosphate (GGPP) [PMID 9150607]. In the same study, Arabidopsis GGPS2 was expressed in a strain of E.coli containing all the metabolic E. uredovora genes required for the biosynthesis of carotenoids from GGPP. This systems uses a visible screen (yellow color) to determine the expression of a protein with geranylgeranyl pyrophosphate synthase activity such as AtGGPS2 [PMID 9150607]. In planta, the protein was shown to be localized in the endoplasmic reticulum of epidermal cells and leaf guard cells, most likely in its membrane [PMID 10759500].
   enzyme: (2E,6E)-farnesyl diphosphate synthase, encoded by AT4G38460, AT3G14510, AT3G14530
   enzyme: Geranylgeranyl pyrophosphate synthase 6, mitochondrial, encoded by GGPS6 (AT1G49530); evidence: PMID 9349257, 10759500. Note: The Arabidopsis thaliana gene GGPS6 when expressed in recombinant E.coli was shown to encode for a protein catalyzing the condensation of farnesyl pyrophosphate (FPP) and isopentenyl pyrophosphate (IPP) to produce geranylgeranyl diphosphate (GGPP) [PMID 9349257]. In the same study, Arabidopsis GGPS6 was expressed in a strain of E.coli containing all the metabolic E. uredovora genes required for the biosynthesis of carotenoids from GGPP. This systems uses a visible screen (yellow color) to determine the expression of a protein with geranylgeranyl pyrophosphate synthase activity such as AtGGPS6 [PMID 9349257]. In planta, the protein was shown to be localized in the mitochondria of hypocotyl epidermal cells [PMID 10759500].
   enzyme: geranyltranstransferase, encoded by FPS2 (AT4G17190); evidence: PMID 8631820
   enzyme: Geranylgeranyl pyrophosphate synthase 3, chloroplastic, encoded by GGPS3 (AT3G14550); evidence: PMID 10759500. Note: The Arabidopsis thaliana gene GGPS3 when expressed in recombinant E.coli was shown to encode for a protein catalyzing the condensation of farnesyl pyrophosphate (FPP) and isopentenyl pyrophosphate (IPP) to produce geranylgeranyl diphosphate (GGPP) [PMID 10759500]. In planta, this geranylgeranyl pyrophosphate synthase was shown to be translocated into pea chloroplasts; a result that was confirmed by the detection of the GFP-fused protein in the chloroplasts of epidermal cells and leaf guard cells, and in the etioplasts of roots [PMID 10759500].
   enzyme: Geranylgeranyl pyrophosphate synthase 10, mitochondrial, encoded by AT3G20160
   enzyme: Geranylgeranyl pyrophosphate synthase 12, chloroplastic, encoded by AT3G32040
   enzyme: Geranylgeranyl pyrophosphate synthase 7, chloroplastic, encoded by AT2G18620
   enzyme: Heterodimeric geranylgeranyl pyrophosphate synthase large subunit 1, chloroplastic, encoded by GGPS1 (AT4G36810); evidence: PMID 10759500, 8016276. Note: The Arabidopsis thaliana gene GGPS1 when expressed in recombinant E.coli was shown to encode for a protein catalyzing the condensation of farnesyl pyrophosphate (FPP) and isopentenyl pyrophosphate (IPP) to produce geranylgeranyl diphosphate (GGPP) [PMID 10759500]. In planta, the protein was shown to be localized in the chloroplasts of epidermal cells and leaf guard cells, and in the etioplasts of roots [PMID 10759500].
   enzyme: Geranylgeranyl pyrophosphate synthase 11, chloroplastic, encoded by AT3G29430
   enzyme: Geranylgeranyl pyrophosphate synthase 4, encoded by GGPS4 (AT2G18640); evidence: PMID 10759500. Note: The Arabidopsis thaliana gene GGPS4 when expressed in recombinant E.coli was shown to encode for a protein catalyzing the condensation of farnesyl pyrophosphate (FPP) and isopentenyl pyrophosphate (IPP) to produce geranylgeranyl diphosphate (GGPP) [PMID 10759500]. In planta, this geranylgeranyl pyrophosphate synthase was shown to be localized in the endoplasmic reticulum of epidermal cells and leaf guard cells, most likely in its membrane [PMID 10759500].
[geranylgeranyl pyrophosphate biosynthesis]
3. (2E,6E)-farnesyl pyrophosphate + isopentenyl pyrophosphate => geranylgeranyl pyrophosphate + pyrophosphate (EC 2.5.1.29; FARNESYLTRANSTRANSFERASE-RXN)
   enzyme: geranylgeranyl diphosphate synthase, encoded by SPS1 (AT1G78510); located in endoplasmic reticulum; evidence: PMID 12437513, 15653808, 15784989. Note: The Arabidopsis thaliana SPS1 gene was shown to encode a protein with polyprenyl diphosphate synthase activity [PMID 12437513, 15653808]. This was assessed both by phenotypical complementation of the Schizosaccharomyces pombe mutant strain Δdps1 and Δdls1 [PMID 15653808] (note that the recombinant protein was a 45-aminoacid mitochondrial targeting signal from Ppt1, which is known to be located in the mitochondria) and the purification and assay of a recombinant form of the protein [PMID 12437513]. In the latter experiment, it was shown that the enzyme can use FPP or GGPP as substrate and catalyzes the formation of a variety of polyprenyl diphosphate products ranging from C25 (geranylgeranyl pyrophosphate) to C45 (all-trans-nonaprenyl diphosphate) (SPP) but the majority is released as SPP especially when GGPP is used as the substrate [PMID 12437513]. Further enzyme characterization demonstrated that GGPP is preferred as a substrate over FPP [PMID 12437513]. Arabidopsis thaliana possesses two isozymes that catalyze the same reaction. SPS2 supplies the precursor of the plastoquinone side-chain, while SPS1 contributes to the biosynthesis of the ubiquinone side-chain [PMID 15784989].
   enzyme: geranylgeranyl pyrophosphate synthase, encoded by GGPS2 (AT2G23800); evidence: PMID 10759500, 9150607. Note: The Arabidopsis thaliana gene GGPS2 when expressed in recombinant E.coli was shown to encode for a protein catalyzing the condensation of farnesyl pyrophosphate (FPP) and isopentenyl pyrophosphate (IPP) to produce geranylgeranyl diphosphate (GGPP) [PMID 9150607]. In the same study, Arabidopsis GGPS2 was expressed in a strain of E.coli containing all the metabolic E. uredovora genes required for the biosynthesis of carotenoids from GGPP. This systems uses a visible screen (yellow color) to determine the expression of a protein with geranylgeranyl pyrophosphate synthase activity such as AtGGPS2 [PMID 9150607]. In planta, the protein was shown to be localized in the endoplasmic reticulum of epidermal cells and leaf guard cells, most likely in its membrane [PMID 10759500].
   enzyme: geranylgeranyl diphosphate synthase, encoded by AT1G36623, AT4G38460, AT3G14510, AT3G14530
   enzyme: geranylgeranyl diphosphate synthase, encoded by SPS2 (AT1G17050); located in chloroplast; evidence: PMID 15653808, 12437513, 15784989. Note: The Arabidopsis thaliana SPS2 gene was shown to encode a protein with polyprenyl diphosphate synthase activity [PMID 15653808]. This was assessed by phenotypical complementation of the Schizosaccharomyces pombe mutant strains Δdps1 and Δdls1 [PMID 15653808] (note that the recombinant protein was a 45-aminoacid mitochondrial targeting signal from Ppt1, which is known to be located in the mitochondria) and the purification and assay of a recombinant form of the protein [PMID 12437513]. Arabidopsis thaliana possesses two isozymes that catalyze the same reaction. SPS2 supplies the precursor of the plastoquinone side-chain, while SPS1 contributes to the biosynthesis of the ubiquinone side-chain [PMID 15784989]. Characterization of the enzyme in vitro shows that SPS2 can use FPP or GGPP as substrates and catalyzes the formation of a variety of polyprenyl diphosphate products ranging from C25 (geranylgeranyl pyrophosphate) to C45 (all-trans-nonaprenyl diphosphate) (SPP) but the majority is released as SPP [PMID 15784989], especially when GGPP is used as the substrate. GGPP is the preferred substrate over FPP for SPS2 [PMID 15784989] and SPS1[PMID 12437513]
   enzyme: geranylgeranyl pyrophosphate synthase, encoded by GGPS6 (AT1G49530); evidence: PMID 9349257, 10759500. Note: The Arabidopsis thaliana gene GGPS6 when expressed in recombinant E.coli was shown to encode for a protein catalyzing the condensation of farnesyl pyrophosphate (FPP) and isopentenyl pyrophosphate (IPP) to produce geranylgeranyl diphosphate (GGPP) [PMID 9349257]. In the same study, Arabidopsis GGPS6 was expressed in a strain of E.coli containing all the metabolic E. uredovora genes required for the biosynthesis of carotenoids from GGPP. This systems uses a visible screen (yellow color) to determine the expression of a protein with geranylgeranyl pyrophosphate synthase activity such as AtGGPS6 [PMID 9349257]. In planta, the protein was shown to be localized in the mitochondria of hypocotyl epidermal cells [PMID 10759500].
   enzyme: geranylgeranyl pyrophosphate synthase, encoded by GGPS3 (AT3G14550); evidence: PMID 10759500. Note: The Arabidopsis thaliana gene GGPS3 when expressed in recombinant E.coli was shown to encode for a protein catalyzing the condensation of farnesyl pyrophosphate (FPP) and isopentenyl pyrophosphate (IPP) to produce geranylgeranyl diphosphate (GGPP) [PMID 10759500]. In planta, this geranylgeranyl pyrophosphate synthase was shown to be translocated into pea chloroplasts; a result that was confirmed by the detection of the GFP-fused protein in the chloroplasts of epidermal cells and leaf guard cells, and in the etioplasts of roots [PMID 10759500].
   enzyme: farnesyltranstransferase, encoded by AT3G20160, AT3G32040, AT2G18620, AT3G29430
   enzyme: farnesyltranstransferase, encoded by FTA (AT3G59380); evidence: PMID 11500541, 15469499
   enzyme: geranylgeranyl pyrophosphate synthase, encoded by GGPS1 (AT4G36810); evidence: PMID 10759500, 8016276. Note: The Arabidopsis thaliana gene GGPS1 when expressed in recombinant E.coli was shown to encode for a protein catalyzing the condensation of farnesyl pyrophosphate (FPP) and isopentenyl pyrophosphate (IPP) to produce geranylgeranyl diphosphate (GGPP) [PMID 10759500]. In planta, the protein was shown to be localized in the chloroplasts of epidermal cells and leaf guard cells, and in the etioplasts of roots [PMID 10759500].
   enzyme: geranylgeranyl pyrophosphate synthase, encoded by GGPS4 (AT2G18640); evidence: PMID 10759500. Note: The Arabidopsis thaliana gene GGPS4 when expressed in recombinant E.coli was shown to encode for a protein catalyzing the condensation of farnesyl pyrophosphate (FPP) and isopentenyl pyrophosphate (IPP) to produce geranylgeranyl diphosphate (GGPP) [PMID 10759500]. In planta, this geranylgeranyl pyrophosphate synthase was shown to be localized in the endoplasmic reticulum of epidermal cells and leaf guard cells, most likely in its membrane [PMID 10759500].
[methylerythritol phosphate pathway I]
4. H+ + pyruvate + D-glyceraldehyde 3-phosphate => 1-deoxy-D-xylulose 5-phosphate + CO2 (EC 2.2.1.7; DXS-RXN)
   enzyme: 1-deoxy-D-xylulose-5-phosphate synthase, encoded by AT5G11380, AT3G21500
   enzyme: 1-deoxy-D-xylulose 5-phosphate synthase, encoded by CLA1 (AT4G15560); evidence: PMID 10982425. Note: The Arabidopsis thaliana CLA1 gene was heterologously expressed in E. coli as a fusion protein (GST-CLA1). The fusion protein was tested for its ability to catalyze the formation of 1-deoxy-D-xylulose 5-phosphate (DXP) in the presence of pyruvate and glyceraldehyde-3-phosphate and thereby confirmed the DXP synthase activity of the protein [PMID 10982425]. Additionally, the mutant plants cla1-1 display an albino phenotype (no chlorophyll production) which can be partially rescued by the supplementation of synthetic, non-phosphorylated DX (1-deoxy-D-xylulose) in the growth medium [PMID 10982425].
5. 1-deoxy-D-xylulose 5-phosphate + NADPH + H+ <=> 2-C-methyl-D-erythritol 4-phosphate + NADP+ (EC 1.1.1.267; DXPREDISOM-RXN)
   enzyme: 1-deoxy-D-xylulose 5-phosphate reductoisomerase, encoded by DXR (AT5G62790); located in chloroplast; evidence: PMID 0012177470. Note: The Arabidopsis thaliana DXR gene was heterologously expressed in an E. coli lethal mutant defective in the dxr gene and shown to rescue the mutant phenotype [PMID 12177470]. Rescue was achieved with two truncated version of the Arabidopsis DXR gene: a long version missing some of the N-terminal region (residues 55-477) and a shorter version missing the entire N-terminal region (residue 81-477) [PMID 12177470]. Importantly however, the longer version led to a more vigorous growth of the rescued cells, demonstrating that the N-terminal proline-rich region (residues 57-80) contains elements that are important for activity or stability of the protein when expressed in E. coli.
6. H+ + 2-C-methyl-D-erythritol 4-phosphate + CTP => 4-(cytidine 5'-diphospho)-2-C-methyl-D-erythritol + pyrophosphate (EC 2.7.7.60; 2.7.7.60-RXN)
   enzyme: 4-diphosphocytidyl-2C-methyl-D-erythritol synthase, encoded by MCT (AT2G02500); activated by Mn2+, Mg2+, Co2+, Ni2+, Ca2+; evidence: PMID 10841550. Note: The Arabidopsis thaliana MCT gene was heterologously expressed in E. coli. The recombinant protein was purified to homogeneity and shown to catalyze the transfer of a cytidyl phosphate group to 2C-methyl-D-erythritol 4-phosphate, a function also known as 4-diphosphocytidyl-2C-methyl-D-erythritol synthase activity [PMID 10841550]. The enzyme was shown to be able to use several nucleotide triphosphates as substrates although CTP was by far the best substrate. Additionally, the recombinant enzyme demonstrated an absolute requirement for divalent cations (Mg2+ resulted in the highest activity) [PMID 10841550].
   enzyme: 2-C-methyl-D-erythritol 4-phosphate cytidylyltransferase, encoded by AT2G02497
7. 4-(cytidine 5'-diphospho)-2-C-methyl-D-erythritol + ATP => H+ + 2-phospho-4-(cytidine 5'-diphospho)-2-C-methyl-D-erythritol + ADP (EC 2.7.1.148; 2.7.1.148-RXN)
   enzyme: 4-(cytidine 5'-diphospho)-2-C-methyl-D-erythritol kinase, encoded by AT2G26930; located in chloroplast; evidence: PMID 18948055, 18236010. Note: AT2G26930 is predicted to encode a protein that functions as a 4-(cytidine 5'-diphospho)-2-C-methyl-D-erythritol kinase (CMK) in the methylerythritol phosphate pathway I (MEP). Mutations that disrupt the CMK/IspE gene cause an albino lethal phenotype in ispE-1 mutants. Photosynthetic pigments are almost undetectable in these mutants and they completely lack thylakoid membranes. [PMID 18236010]. The putative transit peptide of this protein is able to target GFP to the choloroplast, consistent with the localization of other enzymes involved in the MEP pathway [PMID 18236010].
8. 2-phospho-4-(cytidine 5'-diphospho)-2-C-methyl-D-erythritol => 2-C-methyl-D-erythritol-2,4-cyclopyrophosphate + CMP (EC 4.6.1.12; RXN0-302)
   enzyme: 2C-methyl-D-erythritol 2,4-cyclodiphosphate synthase, encoded by IspF (AT1G63970); evidence: PMID 16231155. Note: The Arabidopsis thaliana IspF gene was heterologously expressed in an E. coli lethal mutant defective in the ispF gene and shown to rescue the mutant phenotype [PMID 16231155]. Seedlings defective in the Arabidopsis gene display an albino phenotype containing less than 1% and about 2% of the wildtype chlorophylls and carotenoids content, respectively.
9. 2-C-methyl-D-erythritol-2,4-cyclopyrophosphate + a reduced flavodoxin => (E)-4-hydroxy-3-methylbut-2-en-1-yl pyrophosphate + an oxidized flavodoxin + H2O + H+ (EC 1.17.7.3; RXN-15878)
   no enzyme is linked to this step in the database
10. (E)-4-hydroxy-3-methylbut-2-en-1-yl pyrophosphate + a reduced flavodoxin => isopentenyl pyrophosphate + an oxidized flavodoxin + H2O (EC 1.17.7.4; RXN-24044)
   no enzyme is linked to this step in the database
11. isopentenyl pyrophosphate <=> prenyl pyrophosphate (EC 5.3.3.2; IPPISOM-RXN)
   enzyme: isopentenyl-diphosphate delta-isomerase, encoded by IPP2 (AT3G02780); evidence: PMID 9484444, 18303110. Note: The Arabidopsis thaliana IPP2 gene was heterologously expressed in E. coli. Clarified crude extracts containing IPP2 were shown to possess isopentenyl diphosphate (IPP) isomerase activity, well above background levels [PMID 9484444]. This enzyme allows for the interconversion of IPP with dimethylallyldiphosphate (DMAPP). There is genetic evidence that this protein functions in the mevalonate pathway I (eukaryotes and bacteria) but not the MEP biosynthetic pathway [PMID 18303110].
   enzyme: isopentenyl diphosphate isomerase, encoded by IPP2 (AT3G02780); evidence: PMID 9484444, 18303110. Note: The Arabidopsis thaliana IPP2 gene was heterologously expressed in E. coli. Clarified crude extracts containing IPP2 were shown to possess isopentenyl diphosphate (IPP) isomerase activity, well above background levels [PMID 9484444]. This enzyme allows for the interconversion of IPP with dimethylallyldiphosphate (DMAPP). There is genetic evidence that this protein functions in the mevalonate pathway I (eukaryotes and bacteria) but not the MEP biosynthetic pathway [PMID 18303110].
   enzyme: isopentenyl-diphosphate delta-isomerase, encoded by IPP1 (AT5G16440); evidence: PMID 9484444, 18303110. Note: The Arabidopsis thaliana IPP1 gene was heterologously expressed in E. coli. Clarified crude extracts containing IPP1 were shown to possess isopentenyl diphosphate (IPP) isomerase activity, well above background levels [PMID 9484444]. This enzyme allows for the interconversion of IPP with dimethylallyldiphosphate (DMAPP). There is genetic evidence that this protein functions in the mevalonate pathway I (eukaryotes and bacteria) but not the MEP biosynthetic pathway [PMID 18303110].
   enzyme: isopentenyl diphosphate isomerase, encoded by IPP1 (AT5G16440); evidence: PMID 9484444, 18303110. Note: The Arabidopsis thaliana IPP1 gene was heterologously expressed in E. coli. Clarified crude extracts containing IPP1 were shown to possess isopentenyl diphosphate (IPP) isomerase activity, well above background levels [PMID 9484444]. This enzyme allows for the interconversion of IPP with dimethylallyldiphosphate (DMAPP). There is genetic evidence that this protein functions in the mevalonate pathway I (eukaryotes and bacteria) but not the MEP biosynthetic pathway [PMID 18303110].
12. (E)-4-hydroxy-3-methylbut-2-en-1-yl pyrophosphate + a reduced flavodoxin => prenyl pyrophosphate + an oxidized flavodoxin + H2O (EC 1.17.7.4; RXN-24043)
   no enzyme is linked to this step in the database
   follows step 9

Genes (32): FPS1, GGPS2, GGR, AT3G14510, GPS1, GGPS6, FPS2, GGPS3, AT3G20160, AT3G32040, AT2G18620, GGPS1, AT3G29430, AT3G14530, GGPS4, SPS1, AT1G36623, SPS2, FTA, DXPS3, DXPS1, CLA1, DXR, ISPD, AT2G02497, CDPMEK, ISPF, IPP2, IPP1, HDR, NUDT3, FdC1

Identifier: PWY-5121
Pathway class: Diterpenoid Biosynthesis; Geranylgeranyl Diphosphate Biosynthesis
Sub-pathways: geranylgeranyl pyrophosphate biosynthesis; trans, trans-farnesyl pyrophosphate biosynthesis; methylerythritol phosphate pathway I
Linked pathways: geranylgeranyl pyrophosphate -> superpathway of carotenoid biosynthesis in plants -> ent-kaurene biosynthesis I -> phytyl pyrophosphate biosynthesis
